MIBiG BGC0002484: scytocyclamide A, scytocyclamide B, scytocyclamide B3, scytocyclamide C and 2 more

Organism: Scytonema hofmannii PCC 7110 (NCBI taxon 128403)
Biosynthetic class: NRPS, Type I; PKS
Locus: KQ976354.1, positions 3716086-3812822
Annotation: completeness unknown, quality questionable.

Compounds
scytocyclamide A: C61H98N12O14, 1222.7325 Da; class Lipopeptide, Macrocyclic; SMILES CC=C1NC(=O)[C@H](CCC(N)=O)NC(=O)CC(CCCCC)NC(=O)CNC(=O)[C@H](CC(C)C)NC(=O)[C@@H]([C@@H](C)CC)NC(=O)[C@H]([C@@H](C)CC)NC(=O)[C@@H](CC(C)C)NC(=O)[C@@H](CC2=CC=CC=C2)NC(=O)[C@H](CCO)NC(=O)[C@@H]2C[C@@H](O)CN2C1=O; bioactivity: antifungal at 4.0 mg/mL; structure evidence: MS/MS [doi:10.3389/fmicb.2020.578878]; database ids cyanometdb:CyanoMetDB_0189, npatlas:NPA033486
scytocyclamide B: C63H110N14O19, 1366.8072 Da; class Lipopeptide, Macrocyclic; SMILES CCCCCC1CC(=O)N[C@@H](C(C)C)C(=O)N[C@H](C(O)C(C)C)C(=O)N[C@@H](C)C(=O)N[C@H](C(O)C(C)C)C(=O)N[C@@H](CCC(N)=O)C(=O)N(C)[C@@H]([C@@H](C)CC)C(=O)N[C@H](C(O)C(N)=O)C(=O)N[C@H]([C@H](C)O)C(=O)N2CCC[C@H]2C(=O)N[C@H](CC(C)C)C(=O)N[C@@H]([C@@H](C)O)C(=O)N1; bioactivity: antifungal at 12.0 mg/mL; structure evidence: MS/MS [doi:10.3389/fmicb.2020.578878]; database ids npatlas:NPA033487, cyanometdb:CyanoMetDB_0190
scytocyclamide B3: C63H110N14O17, 1334.8200 Da; class Lipopeptide, Macrocyclic; SMILES CCCCCC1CC(=O)N[C@@H](C(C)C)C(=O)N[C@H](C(O)C(C)C)C(=O)N[C@@H](C)C(=O)N[C@H](CC(C)C)C(=O)N[C@@H](CCC(N)=O)C(=O)N(C)[C@@H]([C@@H](C)CC)C(=O)N[C@H](CC(N)=O)C(=O)N[C@H]([C@H](C)O)C(=O)N2CCC[C@H]2C(=O)N[C@H](CC(C)C)C(=O)N[C@@H]([C@@H](C)O)C(=O)N1; bioactivity: antifungal at 1.7 mg/mL; structure evidence: MS/MS [doi:10.3389/fmicb.2020.578878]; database ids npatlas:NPA032956
scytocyclamide C: C63H110N14O18, 1350.8123 Da; class Lipopeptide, Macrocyclic; SMILES CCCCCC1CC(=O)N[C@@H](C(C)C)C(=O)N[C@H](C(O)C(C)C)C(=O)N[C@@H](C)C(=O)N[C@H](CC(C)C)C(=O)N[C@@H](CCC(N)=O)C(=O)N(C)[C@@H]([C@@H](C)CC)C(=O)N[C@H](C(O)C(N)=O)C(=O)N[C@H]([C@H](C)O)C(=O)N2CCC[C@H]2C(=O)N[C@H](CC(C)C)C(=O)N[C@@H]([C@@H](C)O)C(=O)N1; bioactivity: antifungal at 3.2 mg/mL; structure evidence: MS/MS [doi:10.3389/fmicb.2020.578878]; database ids npatlas:NPA033488, cyanometdb:CyanoMetDB_0191
scytocyclamide A2: C61H98N12O13, 1206.7400 Da; class Lipopeptide, Macrocyclic; SMILES C/C=C1/NC(=O)[C@H](CCC(N)=O)NC(=O)CC(CCCCC)NC(=O)CNC(=O)[C@H](CC(C)C)NC(=O)[C@@H]([C@@H](C)CC)NC(=O)[C@H]([C@@H](C)CC)NC(=O)[C@@H](CC(C)C)NC(=O)[C@@H](CC2=CC=CC=C2)NC(=O)[C@H](CCO)NC(=O)[C@@H]2CCCN2C1=O; bioactivity: antifungal at 4.0 mg/mL; structure evidence: MS/MS [doi:10.3389/fmicb.2020.578878]; database ids npatlas:NPA032954
scytocyclamide B2: C63H110N14O18, 1350.8100 Da; class Lipopeptide, Macrocyclic; SMILES CCCCCC1CC(=O)N[C@@H](C(C)C)C(=O)N[C@H](C(O)C(C)C)C(=O)N[C@@H](C)C(=O)N[C@H](C(O)C(C)C)C(=O)N[C@@H](CCC(N)=O)C(=O)N(C)[C@@H]([C@@H](C)CC)C(=O)N[C@H](CC(N)=O)C(=O)N[C@H]([C@H](C)O)C(=O)N2CCC[C@H]2C(=O)N[C@H](CC(C)C)C(=O)N[C@@H]([C@@H](C)O)C(=O)N1; bioactivity: antifungal at 1.7 mg/mL; structure evidence: MS/MS [doi:10.3389/fmicb.2020.578878]; database ids npatlas:NPA032955

Genes, in cluster order
lxaA (WA1_15520, KYC42745.1; 715 aa, + strand): FAAL. predicted role: biosynthetic; domain order CAL_domain - ACP
lxaB (WA1_15525, KYC42746.1; 474 aa, + strand): PKS. predicted role: biosynthetic, additional; domain order PKS_KS(Hybrid-KS)
lxaC (WA1_15530, KYC42747.1; 6702 aa, + strand): NRPS. predicted role: biosynthetic; domain order Condensation_LCL - AMP-binding - PCP - Condensation_LCL - AMP-binding - PCP - Condensation_DCL - AMP-binding - PCP - Condensation_LCL - AMP-binding - PCP - Condensation_LCL - AMP-binding - PCP - Epimerization - TIGR01720 - Condensation_DCL - AMP-binding
WA1_15535 (692 aa, + strand): non-ribosomal peptide synthetase. predicted role: biosynthetic; domain order PCP - Epimerization - TIGR01720 - NRPS-COM_Cterm
lxaD (WA1_15540, KYC42613.1; 5058 aa, + strand): NRPS. predicted role: biosynthetic; domain order NRPS-COM_Nterm - Condensation_DCL - AMP-binding - PCP - Condensation_LCL - AMP-binding - PCP - Epimerization - TIGR01720 - Condensation_DCL - AMP-binding - PCP - Condensation_LCL - AMP-binding - PCP - Thioesterase
lxaE (WA1_15545, KYC42614.1; 1161 aa, + strand): PKS. predicted role: biosynthetic, additional; domain order PKS_AT - PP-binding - Aminotran_3
lxaF (WA1_15550, KYC42615.1; 296 aa, + strand): hypothetical protein
lxaG (WA1_15555, KYC42616.1; 305 aa, + strand): hypothetical protein
lxaH (WA1_15560, KYC42617.1; 595 aa, + strand): ABC transporter. predicted role: transport
lxaI (WA1_15565; 3755 aa, + strand): NRPS. predicted role: biosynthetic; domain order Condensation_LCL - AMP-binding - PCP - Condensation_LCL - AMP-binding - PCP - Epimerization - TIGR01720 - Condensation_DCL - AMP-binding - PCP
lxaJ (WA1_15570; 3454 aa, + strand): NRPS. predicted role: biosynthetic; domain order AMP-binding - PCP - Epimerization - TIGR01720 - Condensation_DCL - AMP-binding - PCP - Condensation_LCL - AMP-binding - nMT - PCP
lxaK (WA1_15575, KYC42612.1; 5742 aa, + strand): NRPS. predicted role: biosynthetic; domain order Condensation_LCL - AMP-binding - PCP - Epimerization - TIGR01720 - Condensation_DCL - AMP-binding - PCP - Condensation_LCL - AMP-binding - PCP - Condensation_LCL - AMP-binding - PCP - Epimerization - TIGR01720 - Condensation_DCL
lxaL (WA1_15580, KYC41483.1; 1128 aa, + strand): NRPS. predicted role: biosynthetic; domain order AMP-binding - PCP - Thioesterase

References: PMID 33042096, doi:10.3389/fmicb.2020.578878